Samd8 (MGI:MGI:1914880)
GO-CAM causal activity model. Organism: Mus musculus.

Annotated activities:
- Samd8 has ceramide phosphoethanolamine synthase activity [mutant phenotype: PMID 25605874]
- Samd8 acts causally upstream of or within ceramide phosphoethanolamine biosynthetic process [mutant phenotype: PMID 25667419]
- Samd8 acts causally upstream of or within ceramide biosynthetic process [mutant phenotype: PMID 25667419]